Inhibition of N-type Ca ion channels leads to Inhibition of neurotransmitter vesicle release
Key event relationship 1569, AOP-Wiki
Upstream event: Inhibition of N-type Ca ion channels
Downstream event: Inhibition of neurotransmitter vesicle release

Part of:
- Mu Opioid Receptor Agonism leading to Analgesia via Ca Channel Inhibition (AOP 234)
- Serotonin 1A Receptor Agonism leading to Anti-depressant Activity via Ca Channel Inhibition (AOP 236)